A molecular map in Homo sapiens.

Reactions and influences:
1. acetyl-coa [hepatocyte] => hmg-coa [hepatocyte] (catalysed by HMGCS1 [hepatocyte]; PMID 34086048)
2. hmg-coa [hepatocyte] => mevalonate [hepatocyte] (catalysed by HMGCR [hepatocyte]; inhibited by statins [hepatocyte]; PMID 34086048)
3. mevalonate [hepatocyte] => mevalonate-5-phosphate [hepatocyte] (catalysed by MVK [hepatocyte]; PMID 34086048)
4. mevalonate-5-phosphate [hepatocyte] => farnesyl-pp [hepatocyte] (PMID 34086048)
5. mevalonate-5-phosphate [hepatocyte] may activate mevalonate pathway [hepatocyte] (PMID 34086048)
6. farnesyl-pp [hepatocyte] => geranylgeranyl-pp [hepatocyte] (PMID 34086048)
7. farnesyl-pp [hepatocyte] => squalene [hepatocyte] (catalysed by FDFT1 [hepatocyte]; PMID 34086048)
8. farnesyl-pp [hepatocyte] may activate isoprenylation pathway [hepatocyte] (PMID 34086048)
9. geranylgeranyl-pp [hepatocyte] may activate prenylation of rab [hepatocyte] (PMID 34086048)
10. geranylgeranyl-pp [hepatocyte] may activate isoprenylation pathway [hepatocyte] (PMID 34086048)
11. geranylgeranyl-pp [hepatocyte] => prenylation of rac, rho [hepatocyte] (catalysed by PGGT1B [hepatocyte]; PMID 34086048)
12. squalene [hepatocyte] => 2,3-oxidosqualene [hepatocyte] (catalysed by SQLE [hepatocyte]; PMID 34086048)
13. squalene [hepatocyte] may activate mevalonate pathway [hepatocyte] (PMID 34086048)
14. 2,3-oxidosqualene [hepatocyte] => lanosterol [hepatocyte] (PMID 34086048)
15. 2,3-oxidosqualene [hepatocyte] may activate sterol pathway [hepatocyte] (PMID 34086048)
16. lanosterol [hepatocyte] => zymosterol [hepatocyte] (PMID 34086048)
17. zymosterol [hepatocyte] => 7-dehydrocholesterol [hepatocyte] (PMID 34086048)
18. zymosterol [hepatocyte] => desmosterol [hepatocyte] (PMID 34086048)
19. 7-dehydrocholesterol [hepatocyte] => vitamin d [hepatocyte] (catalysed by uv-b [hepatocyte]; PMID 34086048)
20. 7-dehydrocholesterol [hepatocyte] => cholesterol synthesis [hepatocyte] (PMID 34086048)
21. cholesterol synthesis [hepatocyte] activates cholesterol [hepatocyte] (PMID 34086048)
22. cholesterol [hepatocyte] => 25-hydroxycholesterol [Hepatocyte ER] (catalysed by CH25H [hepatocyte]; PMID 34086048)
23. cholesterol [hepatocyte] => cholesterol [hepatocyte] (transport; PMID 34086048)
24. cholesterol [hepatocyte] may inhibit cholesterol deficiency [hepatocyte] (PMID 34086048)
25. cholesterol [hepatocyte] may activate cholesterol excess [hepatocyte] (PMID 34086048)
26. 25-hydroxycholesterol [Hepatocyte ER] may activate oxysterol biosynthesis [hepatocyte] (PMID 34086048)
27. cholesterol deficiency [hepatocyte] may activate SREBF2 [Hepatocyte nucleus] (PMID 34086048)
28. LDLR gene [Hepatocyte nucleus] => LDLR mRNA [Hepatocyte nucleus] (transcription; catalysed by SREBF2 [Hepatocyte nucleus]; PMID 34086048)
29. HMGCR gene [Hepatocyte nucleus] => HMGCR mRNA [Hepatocyte nucleus] (transcription; catalysed by SREBF2 [Hepatocyte nucleus]; PMID 34086048)
30. LDLR mRNA [Hepatocyte nucleus] => LDLR [hepatocyte] (translation)
31. HMGCR mRNA [Hepatocyte nucleus] => HMGCR [hepatocyte] (translation)
32. cholesterol excess [hepatocyte] may activate NR1H3 [Hepatocyte nucleus] (PMID 34086048)
33. ABCA1 gene [Hepatocyte nucleus] => ABCA1 mRNA [Hepatocyte nucleus] (transcription; catalysed by NR1H3 [Hepatocyte nucleus])
34. ABCG1 gene [Hepatocyte nucleus] => ABCG1 mRNA [Hepatocyte nucleus] (transcription; catalysed by NR1H3 [Hepatocyte nucleus])
35. ABCA1 mRNA [Hepatocyte nucleus] => ABCA1 [hepatocyte] (translation)
36. ABCG1 mRNA [Hepatocyte nucleus] => ABCG1 [hepatocyte] (translation)
37. desmosterol [hepatocyte] => cholesterol synthesis [hepatocyte] (PMID 34086048)
38. RABGGTB [hepatocyte] activates prenylation of rab [hepatocyte]
39. Cholesterol => Cholesterol [hepatocyte] (transport; catalysed by APOB and LRP1 [hepatocyte])
40. recognition of pathogens activates TLR [hepatocyte] (PMID 34086048)
41. TLR [hepatocyte] inhibits cholesterol biosynthesis [hepatocyte] (PMID 34086048)
42. Cholesterol => cholesterol [Hepatocyte lysosome] + cholesterol import [hepatocyte] (transport; catalysed by LDLR [hepatocyte] and APOB, ldl hydrolysation [Hepatocyte lysosome]; PMID 34086048)
43. cholesterol [Hepatocyte lysosome] => cholesterol shuffle between organelles [Hepatocyte ER] (transport; catalysed by NPC1 [Hepatocyte lysosome]; PMID 34086048)
44. cholesterol [Hepatocyte lysosome] => cholesterol [Hepatocyte lysosome] (catalysed by LIPA [Hepatocyte lysosome])
45. cholesterol shuffle between organelles [Hepatocyte ER] => cholesterol [Hepatocyte ER] (transport; PMID 34086048)
46. cholesterol [Hepatocyte ER] => cholesterol [hepatocyte] (transport; PMID 34086048)
47. IFN a/b1 activates IFNAR1 [hepatocyte] (PMID 34086048)
48. IFNAR1 [hepatocyte] inhibits cholesterol biosynthesis [hepatocyte] (PMID 34086048)

Genes: APOB, SQLE, HMGCS1, HMGCR, MVK, FDFT1, PGGT1B, RABGGTB, CH25H, ABCA1, ABCG1, NR1H3, LDLR, SREBF2, NPC1, IFNAR1, LRP1, LIPA

Small molecules and drugs: Cholesterol, EPA, DHA, arachidonic acid, fatty acids, TAG, cholesterol, desmosterol, zymosterol, 7-dehydrocholesterol, lanosterol, 2,3-oxidosqualene, squalene, acetyl-coa, hmg-coa, mevalonate, mevalonate-5-phosphate, farnesyl-pp, geranylgeranyl-pp, statins, 25-hydroxycholesterol, vitamin d

Outcomes and processes: recognition of pathogens, cholesterol excess, prenylation of rab, oxysterol biosynthesis, cholesterol deficiency, cholesterol import, cholesterol biosynthesis, mevalonate pathway, sterol pathway, isoprenylation pathway, prenylation of rac, rho, cholesterol synthesis, cholesterol shuffle between organelles, ldl hydrolysation

Map: Cholesterol Synthesis and Effects
Rostock disease maps (immune cells, liver, lysosome).